Organism: Homo sapiens

Regulation collected from pathway and interaction resources:
E2F4 (Transcription factor E2F4) regulates transcription of [this gene product] [HTRIdb; PMID 17531812]
FOXP3 (Forkhead box protein P3) regulates transcription of [this gene product] [HTRIdb; PMID 20554955]
HIF1A (Hypoxia-inducible factor 1-alpha) regulates transcription of [this gene product] [HTRIdb; PMID 19828020]
5957 acts on [this gene product] [Guide2Pharma; PMID 10578132, 12213051, 12761346]
6133 acts on [this gene product] [Guide2Pharma; PMID 12761346]

Intercellular roles and location: cell surface, extracellular, intracellular, plasma membrane, plasma membrane transmembrane, receptor, transmembrane

Target: P2RY11
Identifier: Q96G91
Protein name: P2Y purinoceptor 11